Organism: Shigella boydii serotype 4 (strain Sb227)

Sub-pathway: AMP from IMP
Step 1 of 2: Adenylosuccinate synthetase, gene purA (SBO_4279), UniProt Q31TA7, EC 6.3.4.4
  IMP + L-aspartate + GTP = N(6)-(1,2-dicarboxyethyl)-AMP + GDP + phosphate + 2 H(+) [RHEA:15753]
  Cofactors: Mg(2+)
  Location: Cytoplasm
  Evidence for the pathway: by sequence model

Pathway: AMP biosynthesis via de novo pathway (purine metabolism) in Shigella boydii serotype 4 (strain Sb227).
